MNXR179958: Bc7

Reaction: C00041_biomass + a tRNAAla = L-Alanyl-tRNA
Not balanced or not checked.

The same reaction in each source database:
- ModelSEED rxn31643 (Bc7): L-Alanyl-tRNA = tRNA(Ala) + C00041_biomass
